MNXR147796: ATP:acylglycerol 3-phosphotransferase

Reaction: ATP + 2-Acylglycerol = ADP + a 2-acyl-sn-glycerol 3-phosphate
Not balanced or not checked.
EC numbers: 2.7.1.94 (acylglycerol kinase)

The same reaction in each source database:
- KEGG R02758 (ATP:acylglycerol 3-phosphotransferase): ATP + 2-Acylglycerol <=> ADP + 2-Acyl-sn-glycerol 3-phosphate
